A compound

Properties:
- Formula: C42H46O12
- Exact mass: 742.2989
- Mol weight: 742.80

This compound is Neoarctin B.
KEGG compound C17683

Cross-references:
- PubChem: 96024024
- ChEBI: 81272
